A drug

## Properties
Component: Areca, Magnolia bark, Cinnamon bark, Citrus fruits peel, Perilla herb, Glycyrrhiza, Rhubarb, Ginger, Saussurea root, Poria sclerotium, Evodia fruit

## Efficacy
Analgesic, Antihypertensive, Laxative

Name of this drug: Kumibinroto
KEGG drug D06937

## Classification
Therapeutic category of drugs in Japan > 5  Crude drugs and Chinese medicine formulations > 52  Traditional Chinese medicines > 520  Traditional Chinese medicines > 5200  Traditional Chinese medicines
Risk category of Japanese OTC drugs > Second-class OTC drugs > TCM formulas > Kumibinroto
Traditional Chinese Medicine in Japan > Formulas > Formulas for Qi > Formulas for regulating Qi
Traditional Chinese Medicine in Japan > Formulas > Formulas for dampness > Diuretic formulas

## Comment
Therapeutic category: 5200
Product: D06937<JP>

## Cross-references
PubChem: 51091279
